# taurine:(acceptor) oxidoreductase (deaminating)
KEGG reaction R07167

Equation
Taurine + H2O + Acceptor <=> Sulfoacetaldehyde + Ammonia + Reduced acceptor

Compounds
- H2O (C00001, H2O)
- Ammonia (C00014, NH3)
- Acceptor (C00028)
- Reduced acceptor (C00030)
- Taurine (C00245, C2H7NO3S)
- Sulfoacetaldehyde (C00593, C2H4O4S)

Substrate-product pairs
- Taurine / Sulfoacetaldehyde (RC00062)

Enzymes
- taurine dehydrogenase (EC 1.4.99.2)

Comment
- cytochrome c can serve as the acceptor (see R01685)

Cross-references
- RHEA: 18712
